(7S)-7-(1H-Indol-3-ylmethyl)-6,7-dihydroquinazolino[3,2-a][1,4]benzodiazepine-5,13-dione (cpd35482) in ModelSEED biochemistry

formula C25H18N4O2, charge 0, mass 406.443; SMILES O=C1N[C@@H](Cc2c[nH]c3ccccc23)c2nc3ccccc3c(=O)n2-c2ccccc21; InChIKey BUTFEAMXSRJHIM-NRFANRHFSA-N

Synonyms: (-)-asperlicin C; asperlicin C

MetaCyc CPD-17021; ChEBI 90904

Formed in:
- 3 ATP + L-Tryptophan + 2 Anthranilate => H2O + 3 PPi + 3 AMP + H+ + (7S)-7-(1H-Indol-3-ylmethyl)-6,7-dihydroquinazolino[3,2-a][1,4]benzodiazepine-5,13-dione (rxn44463)
Consumed in:
- O2 + H+ + NADH-P-OR-NOP + (7S)-7-(1H-Indol-3-ylmethyl)-6,7-dihydroquinazolino[3,2-a][1,4]benzodiazepine-5,13-dione <=> H2O + NAD-P-OR-NOP + (12aR,17bS,18aS)-17b-Hydroxy-13,17b,18,18a-tetrahydro-11H-indolo[3',2':4,5]pyrrolo[2,1-c]quinazolino[3,2-a][1,4]benzodiazepine-5,11(12aH)-dione (rxn48078, EC 1.14.13.216)
- NADH + O2 + H+ + (7S)-7-(1H-Indol-3-ylmethyl)-6,7-dihydroquinazolino[3,2-a][1,4]benzodiazepine-5,13-dione => H2O + NAD + asperlicin E (rxn52739)
- NADPH + O2 + H+ + (7S)-7-(1H-Indol-3-ylmethyl)-6,7-dihydroquinazolino[3,2-a][1,4]benzodiazepine-5,13-dione => H2O + NADP + asperlicin E (rxn52740)